# Drd3-Ednrb complex
Organism: Rattus norvegicus
Source: CORUM 5.0

Subunits:
1. Drd3
2. Ednrb